PRMT2 homo-oligomer complex (Protein arginine N-methyltransferase 2, PRMT2, UniProt P55345)

Organism: Homo sapiens
EC: 2.1.1.-; 2.1.1.125

Function:
Arginine methyltransferase that methylates the guanidino nitrogens of arginyl residues in proteins such as STAT3, FBL, histone H4. Acts as a coactivator (with NCOA2) of the androgen receptor (AR)-mediated transactivation. Acts as a coactivator (with estrogen) of estrogen receptor (ER)-mediated transactivation. Enhances PGR, PPARG, RARA-mediated transactivation. May inhibit NF-kappa-B transcription and promote apoptosis. Represses E2F1 transcriptional activity (in a RB1-dependent manner). May be involved in growth regulation.